Curated chemical-gene interactions, Comparative Toxicogenomics Database
Organism: Mustela putorius furo

Interactions in context:
- the compound binds to and results in increased activity of AHR protein (PMID 2982617)

Compound: Tetrachlorodibenzodioxin (MeSH D013749)
